Reaction catalysed:
- (2E)-geranyl diphosphate = (1R,5R)-alpha-pinene + diphosphate
Rhea reactions: (2E)-geranyl diphosphate = (1R,5R)-alpha-pinene + diphosphate (RHEA:32575)
Cofactors recorded on its proteins: Mg(2+) (10), Mn(2+) (9), K(+) (3)
Pathways recorded on its proteins:
- Secondary metabolite biosynthesis; terpenoid biosynthesis (8)
- Terpene metabolism; oleoresin biosynthesis (4)
- Terpene metabolism; (4S)-limonene biosynthesis; (4S)-limonene from geranyl diphosphate (2)
- Terpene metabolism; (-)-alpha-pinene biosynthesis; (-)-alpha-pinene from geranyl diphosphate (2)
- Terpene metabolism; (R)-camphor biosynthesis (1)

Swiss-Prot proteins (10 in 5 organisms):
- Cannabis sativa (Hemp) (Marijuana): TPS1 (A7IZZ1), TPS2 (A7IZZ2), TPS1FN (A0A1V0QSF9), TPS2FN (A0A1V0QSH2), TPS5FN (A0A1V0QSG0)
- Pinus banksiana (Jack pine) (Pinus divaricata): TPS-(+)Apin1 (R9QMR1)
- Pinus contorta (Shore pine) (Lodgepole pine): TPS-(-)camp/(+)Apin1 (R9QMY8), TPS-(+)Apin1 (R9QMW2)
- Pinus taeda (Loblolly pine): PT30 (Q84KL3)
- Salvia officinalis (Sage): O81192

This is EC 4.2.3.121, (+)-alpha-pinene synthase.
Other names: (+)-alpha-pinene cyclase
Class: Lyases (EC 4.-.-.-) > Carbon-oxygen lyases (EC 4.2.-.-) > Acting on phosphates (EC 4.2.3.-)
Comments:
- Cyclase I of Salvia officinalis (sage) gives about equal parts (+)-alpha-pinene and (+)-camphene, whereas cyclase III gives about equal parts of (+)-alpha-pinene and (+)-beta-pinene.
- (3R)-linalyl diphosphate can also be used by the enzyme in preference to (3S)-linalyl diphosphate.
- The 4-pro-R hydrogen of geranyl diphosphate is lost.
- With synthase II of Pinus taeda (loblolly pine) (+)-beta-pinene was the only product.
- See also EC 4.2.3.122 and EC 4.2.3.116.
